# SWH1, oxysterol-binding protein related protein SWH1 (Saccharomyces cerevisiae S288c)

Lipid-related gene in the LIPID MAPS Proteome Database (LMP007354). Gene ID 851286. UniProt P35845.

Synonyms: OSH1; YAR044W
Alternate names: oxysterol-binding protein related protein SWH1
Function: Lipid-binding protein involved in maintenance of intracellular sterol distribution and homeostasis. Binds to phosphoinositides. May be involved in formation of PMN vesicles by altering the membrane lipid composition. {ECO:0000269 PubMed:15173322}.
Similarity: Belongs to the OSBP family. {ECO:0000305}.
Similarity: Contains 1 PH domain. {ECO:0000255 PROSITE- ProRule:PRU00145}.
Similarity: Contains 3 ANK repeats. {ECO:0000255 PROSITE- ProRule:PRU00023}.
Subcellular Location: Cytoplasm. Golgi apparatus membrane. Nucleus outer membrane. Note=Soluble protein that accumulates on the surface of late Golgi membranes and at nucleus-vacuole (NV) junctions, interorganelle interfaces between the nuclear envelope and the vacuole membrane formed during piecemeal microautophagy of the nucleus (PMN). Targeted exclusively to NV junctions in stationary phase.
Subunit: Interacts with NVJ1. {ECO:0000269 PubMed:15367582}.
GO function: 1-phosphatidylinositol binding (ISS); lipid binding (IDA); oxysterol binding (ISS); sterol transporter activity (IDA)
GO process: endocytosis (IGI); exocytosis (IGI); maintenance of cell polarity (IGI); sterol transport (IDA)
GO component: early endosome (IDA); endoplasmic reticulum (IDA); Golgi trans cisterna (IDA); membrane (IEA); nuclear envelope (IDA)
Domains: Ankyrin repeat; Ankyrin repeat-containing domain; Oxysterol-binding protein; Oxysterol-binding protein, conserved site; Pleckstrin homology domain; Pleckstrin homology-like domain